Regulon: NrdR regulon
Organism: Streptomyces coelicolor A3(2)
Source: RegPrecise 3
Regulator type: Transcription factor
Regulation mode: repressor
Size: 4 genes in 2 operons
Method: comparative genomics reconstruction; positions are relative to the first gene's start codon
Biological process: Deoxyribonucleotide biosynthesis
Effector: Deoxyribonucleotides
Regulator family: NrdR
Regulator locus tag: SCO5804
Regulog: NrdR - Streptomycetaceae

Regulated operons:
- nrdR-nrdJ. Sites: TCCCCACATCTAGTGG at -156 (score 4.8); AGCCCACAAGTTGTGG at -125 (score 3.7). Genes: nrdR (SCO5804): Ribonucleotide reductase transcriptional regulator NrdR; nrdJ (SCO5805): Ribonucleotide reductase of class II (coenzyme B12-dependent) (EC 1.17.4.1).
- nrdA-nrdB. Sites: ACACAACATCTGGGGG at -314 (score 4.9); GCACAAGATGTATGCT at -283 (score 3.5). Genes: nrdA (SCO5226): Ribonucleotide reductase of class Ia (aerobic), alpha subunit (EC 1.17.4.1); nrdB (SCO5225): Ribonucleotide reductase of class Ia (aerobic), beta subunit (EC 1.17.4.1).
